# SLC9A3R2
Type: protein
Organism: Homo sapiens
Identifier: Q15599
Protein name: Na(+)/H(+) exchange regulatory cofactor NHE-RF2

Curated causal relations that act on it:
ARAF (Serine/threonine-protein kinase A-Raf) up-regulates the activity of SLC9A3R2 by phosphorylation at Ser303 (QESGLHLsPTAAEAK).
  Evidence (PMID 26310448; Homo sapiens, JEG-3 cell): We also identify A-Raf as a kinase necessary for E3KARP phosphorylation at the G2/M stage of the cell cycle. Phosphorylation of Ser-303 regulates the localization, function, and dynamics of E3KARP